# CRYBG2
Organism: Homo sapiens
Identifier: Q8N1P7
Protein name: Beta/gamma crystallin domain-containing protein 2

Regulation collected from pathway and interaction resources:
- E2F1 (Transcription factor E2F1) regulates transcription of CRYBG2 [HOCOMOCO, PAZAR, DoRothEA confidence C; PMID 21310950]
- STAT6 (Signal transducer and activator of transcription 6) regulates transcription of CRYBG2 [PAZAR; PMID 21828071]